Basic BCAA oxidative pathway, including a simplified structure showing the regulation of the rate-limiting enzyme, BCKDH
Whole-body metabolic fate of branched-chain amino acids. Megan C. Blair, et al. Biochem J. ;478(4):765-776. PMC9183206, F1

Figure created with BioRender.com.
